OptFlux repository model iCA1273: Pyruvate Metabolism
Organism: an organism that the file does not name
9 reactions and 36 genes.

- Acetate + ATP <=> Acetyl phosphate + ADP in the cytosol. acetate kinase (EC 2.7.2.1, 2.7.2.15), encoded by ECW_m3384 or ECW_m2485 or ECW_m2023.
- Acetyl CoA + Phosphate <=> Acetyl phosphate + Coenzyme A in the cytosol. phosphotransacetylase (EC 2.3.1.8), encoded by ECW_m2486 or ECW_m2677.
- Acetate + ATP + Coenzyme A => Acetyl CoA + AMP + Diphosphate in the cytosol. acetyl CoA synthetase (EC 6.2.1.1), encoded by ECW_m4435.
- Acetaldehyde + Coenzyme A + Nicotinamide adenine dinucleotide <=> Acetyl CoA + H+ + Nicotinamide adenine dinucleotide reduced in the cytosol. acetaldehyde dehydrogenase acetylating (EC 1.2.1.10), encoded by ECW_m0429 or ECW_m1331.
- Ethanol + Nicotinamide adenine dinucleotide <=> Acetaldehyde + H+ + Nicotinamide adenine dinucleotide reduced in the cytosol. alcohol dehydrogenase ethanol (EC 1.1.1.1, 1.1.1.71), encoded by ECW_m0434 or ECW_m1606 or ECW_m1331.
- CO2 + H2 => Formate + H+ in the cytosol. Formate hydrogen lyase, encoded by (ECW_m4445 and (ECW_m2704 and ECW_m2705 and ECW_m2706 and ECW_m2707 and ECW_m2708 and ECW_m2709 and ECW_m2710 and ECW_m2711 and ECW_m2712 and ECW_m2713)) or (ECW_m4445 and (ECW_m2920 and ECW_m2921 and ECW_m2922 and ECW_m2923 and ECW_m2924 and ECW_m2925)). Closed in the default model.
- D Lactate + Nicotinamide adenine dinucleotide <=> H+ + Nicotinamide adenine dinucleotide reduced + Pyruvate in the cytosol. D lactate dehydrogenase (EC 1.1.1.28), encoded by ECW_m2335 or ECW_m1514.
- Coenzyme A + Pyruvate => Acetyl CoA + Formate in the cytosol. pyruvate formate lyase (EC 2.3.1.54), encoded by ((ECW_m1012 and ECW_m1013) and ECW_m2808) or (ECW_m1012 and ECW_m1013) or (ECW_m1012 and ECW_m3383) or (ECW_m4307 and ECW_m4308).
- H+ + Oxaloacetate => CO2 + Pyruvate in the cytosol. oxaloacetate decarboxylase (EC 1.1.1.38, 1.1.1.40, 4.1.1.3), encoded by ECW_m2024.

Genes: ECW_m0429, ECW_m1331, ECW_m3384, ECW_m2485, ECW_m2023, ECW_m4435, ECW_m0434, ECW_m1606, ECW_m4445, ECW_m2704, ECW_m2705, ECW_m2706, ECW_m2707, ECW_m2708, ECW_m2709, ECW_m2710, ECW_m2711, ECW_m2712, ECW_m2713, ECW_m2920, ECW_m2921, ECW_m2922, ECW_m2923, ECW_m2924, ECW_m2925, ECW_m2335, ECW_m1514, ECW_m2024, ECW_m1012, ECW_m1013, ECW_m2808, ECW_m3383, ECW_m4307, ECW_m4308, ECW_m2486, ECW_m2677